melibiose + H2O = D-galactose + D-glucose
Rhea reaction RHEA:28663

Left side:
- melibiose: CHEBI:28053; formula C12H22O11, charge 0; SMILES OC[C@H]1O[C@H](OC[C@H]2OC(O)[C@H](O)[C@@H](O)[C@@H]2O)[C@H](O)[C@@H](O)[C@H]1O
- H2O [water]: CHEBI:15377; formula H2O, charge 0; SMILES O
Right side:
- D-galactose [D-galactopyranose]: CHEBI:4139; formula C6H12O6, charge 0; SMILES OC[C@H]1OC(O)[C@H](O)[C@@H](O)[C@H]1O
- D-glucose [D-glucopyranose]: CHEBI:4167; formula C6H12O6, charge 0; SMILES OC[C@H]1OC(O)[C@H](O)[C@@H](O)[C@@H]1O
Reaction SMILES (left to right): OC[C@H]1O[C@H](OC[C@H]2OC(O)[C@H](O)[C@@H](O)[C@@H]2O)[C@H](O)[C@@H](O)[C@H]1O.[H]O[H]>>OC[C@H]1OC(O)[C@H](O)[C@@H](O)[C@H]1O.OC[C@H]1OC(O)[C@H](O)[C@@H](O)[C@@H]1O
Status: approved, chemically balanced.
Gene Ontology function: GO:0004557 alpha-galactosidase activity
Cross-references: EcoCyc ALPHAGALACTOSID-RXN; MetaCyc ALPHAGALACTOSID-RXN; KEGG R01101

Enzymes curated in Swiss-Prot (1 proteins, 1 organisms):
- Oryza sativa subsp. japonica (Rice): Os10g0493600, Alpha-galactosidase (Q9FXT4; physiological direction left-to-right; experimental; PMID:12423882)

Literature: PMID:12423882
